SynGO synapse annotation of Prrt1
Organism: Mus musculus
Type: Gene Ontology causal activity model
Rationale: Figure 4, S5: STED super-resolution microscopy of hippocampal neurons stained for SynDIG4 (PRRT1), TARP-γ8 (CACNG8) and Homer (HOMER1) showed localization of SynDIG4 to postsynaptic densities. Based on the known transmembrane topology of this protein, "integral component of ... membrane" term was selected.. Experimental description: M&M: "Primary neuronal culture - Hippocampi were dissected from E18 wildtype mice ..." antibody: "Anti-SynDIG4 (L102_45, mouse, Neuromab) was used for immunoblot analysis at 1:1000 and immunocytochemistry at 1:100."
Gene products: Prrt1

Annotated activities:
1. activity of Prrt1 [PMID 36429079]
   occurs in: postsynaptic density membrane (part of glutamatergic synapse (part of hippocampal formation)) [PMID 36429079]